Organism: Clostridium cellulolyticum H10
Source: RegPrecise 3
Regulator type: RNA regulatory element
Size: 2 genes in 1 operons
Method: comparative genomics reconstruction; positions are relative to the first gene's start codon

Regulated operons:
Operon thrZ-thrS
  Element: TAAAGGCGTTGACGA... at -251 (score 83.2)
  thrZ (Ccel_1372): Threonyl-tRNA synthetase (EC 6.1.1.3)
  thrS (Ccel_1373): Threonyl-tRNA synthetase (EC 6.1.1.3)

Regulon: T-box(Thr) regulon
Biological process: Amino acid metabolism
Effector: Thr-tRNA
Regulator family: RF00230
Regulog: T-box(Thr) - Clostridiaceae
